Alprostadil
Cavia, Comparative Toxicogenomics Database, MeSH D000527

Effects on cell and tissue processes:
- Alprostadil inhibits the reaction [1-Methyl-3-isobutylxanthine results in increased lipid catabolic process], in Adipocytes (PMID 7910434)
